A biochemical reaction

## Equation
Bacteriochlorophyllide g + 2 Oxidized ferredoxin + ADP + Orthophosphate <=> Divinyl chlorophyllide a + 2 Reduced ferredoxin + ATP + H2O + 2 H+

## Compounds
H2O (C00001, H2O)
ATP (C00002, C10H16N5O13P3)
ADP (C00008, C10H15N5O10P2)
Orthophosphate (C00009, H3PO4)
H+ (C00080, H)
Reduced ferredoxin (C00138)
Oxidized ferredoxin (C00139)
Divinyl chlorophyllide a (C11832, C35H32MgN4O5)
Bacteriochlorophyllide g (C21441)

## Substrate-product pairs
Divinyl chlorophyllide a / Bacteriochlorophyllide g (RC03464)

Name of this reaction: bacteriochlorophyllide-g:ferredoxin C-8(1)-oxidoreductase
KEGG reaction R11531

## Enzymes
3,8-divinyl chlorophyllide a reductase (EC 1.3.7.14)

## Cross-references
RHEA: 48923
